MNXR133504: 6-phosphofructokinase

Reaction: D-Fructose 6-phosphate-gamma-S + ADP = adenosine 5'-[gamma-thio]triphosphate + keto-D-fructose 6-phosphate
Not balanced or not checked.
Compounds:
- D-Fructose 6-phosphate-gamma-S (MNXM167552; sabiorkM:22935)
- ADP (MNXM40333; chebi:456216), C10H12N5O10P2, charge -3, SMILES NC1=NC=NC2=C1N=CN2[C@@H]1O[C@H](COP(=O)([O-])OP(=O)([O-])[O-])[C@@H](O)[C@H]1O
- adenosine 5'-[gamma-thio]triphosphate (MNXM735488; chebi:27575), C10H16N5O12P3S, charge 0, SMILES NC1=NC=NC2=C1N=CN2[C@@H]1O[C@H](COP(=O)(O)OP(=O)(O)OP(O)(O)=S)[C@@H](O)[C@H]1O
- keto-D-fructose 6-phosphate (MNXM89629; chebi:57579), C6H11O9P, charge -2, SMILES O=C(CO)[C@@H](O)[C@H](O)[C@H](O)COP(=O)([O-])[O-]
EC numbers: 2.7.1.11 (6-phosphofructokinase)

The same reaction in each source database:
- SABIO-RK 7826: D-Fructose 6-phosphate + Adenosine 5-O-(3-thiotriphosphate) = ADP + D-Fructose 6-phosphate-gamma-S
